1,2-Dimethylhydrazine (part 4 of 21)
Mus musculus, Comparative Toxicogenomics Database, MeSH D019813

- [1,2-Dimethylhydrazine co-treated with Folic Acid] results in increased expression of AP3B2 mRNA (PMID 22206623)
- Folic Acid inhibits the reaction [1,2-Dimethylhydrazine results in decreased expression of AP3D1 mRNA] (PMID 22206623)
- [1,2-Dimethylhydrazine co-treated with Folic Acid] results in decreased expression of AP3S1 mRNA (PMID 22206623)
- [1,2-Dimethylhydrazine co-treated with Folic Acid] results in decreased expression of AP5Z1 mRNA (PMID 22206623)
- [1,2-Dimethylhydrazine co-treated with Folic Acid] results in increased expression of APBB1IP mRNA (PMID 22206623)
- [1,2-Dimethylhydrazine co-treated with Folic Acid] results in increased expression of APC2 mRNA (PMID 22206623)
- [1,2-Dimethylhydrazine co-treated with Folic Acid] results in decreased expression of APEH mRNA (PMID 22206623)
- Folic Acid inhibits the reaction [1,2-Dimethylhydrazine results in increased expression of APEX1 mRNA] (PMID 22206623)
- [1,2-Dimethylhydrazine co-treated with Folic Acid] results in decreased expression of API5 mRNA (PMID 22206623)
- [1,2-Dimethylhydrazine co-treated with Folic Acid] results in decreased expression of APIP mRNA (PMID 22206623)
- [1,2-Dimethylhydrazine co-treated with Folic Acid] results in decreased expression of APLP1 mRNA (PMID 22206623)
- Folic Acid inhibits the reaction [1,2-Dimethylhydrazine results in decreased expression of APOBEC1 mRNA] (PMID 22206623)
- [1,2-Dimethylhydrazine co-treated with Folic Acid] results in decreased expression of APOL10B mRNA (PMID 22206623)
- [1,2-Dimethylhydrazine co-treated with Folic Acid] results in decreased expression of APOO mRNA (PMID 22206623)
- [1,2-Dimethylhydrazine co-treated with Folic Acid] results in increased expression of APP mRNA (PMID 22206623)
- [1,2-Dimethylhydrazine co-treated with Folic Acid] results in decreased expression of APPBP2 mRNA (PMID 22206623)
- [1,2-Dimethylhydrazine co-treated with Folic Acid] results in decreased expression of APPL1 mRNA (PMID 22206623)
- [1,2-Dimethylhydrazine co-treated with Folic Acid] results in decreased expression of APPL2 mRNA (PMID 22206623)
- Folic Acid inhibits the reaction [1,2-Dimethylhydrazine results in increased expression of APRT mRNA] (PMID 22206623)
- [1,2-Dimethylhydrazine co-treated with Folic Acid] results in decreased expression of AQP8 mRNA (PMID 22206623)
- [1,2-Dimethylhydrazine co-treated with Folic Acid] results in increased expression of ARAP1 mRNA (PMID 22206623)
- Folic Acid inhibits the reaction [1,2-Dimethylhydrazine results in increased expression of AREL1 mRNA] (PMID 22206623)
- [1,2-Dimethylhydrazine co-treated with Folic Acid] results in decreased expression of ARF4 mRNA (PMID 22206623)
- Folic Acid inhibits the reaction [1,2-Dimethylhydrazine results in increased expression of ARF6 mRNA] (PMID 22206623)
- [1,2-Dimethylhydrazine co-treated with Folic Acid] results in decreased expression of ARFGAP3 mRNA (PMID 22206623)
- [1,2-Dimethylhydrazine co-treated with Folic Acid] results in decreased expression of ARFIP1 mRNA (PMID 22206623)
- [1,2-Dimethylhydrazine co-treated with Folic Acid] results in decreased expression of ARFIP2 mRNA (PMID 22206623)
- Folic Acid inhibits the reaction [1,2-Dimethylhydrazine results in increased expression of ARGLU1 mRNA] (PMID 22206623)
- [1,2-Dimethylhydrazine co-treated with Folic Acid] results in decreased expression of ARHGAP12 mRNA (PMID 22206623)
- [1,2-Dimethylhydrazine co-treated with Folic Acid] results in decreased expression of ARHGAP17 mRNA (PMID 22206623)
- [1,2-Dimethylhydrazine co-treated with Folic Acid] results in increased expression of ARHGAP23 mRNA (PMID 22206623)
- Folic Acid inhibits the reaction [1,2-Dimethylhydrazine results in decreased expression of ARHGAP31 mRNA] (PMID 22206623)
- Folic Acid inhibits the reaction [1,2-Dimethylhydrazine results in increased expression of ARHGAP35 mRNA] (PMID 22206623)
- [1,2-Dimethylhydrazine co-treated with Folic Acid] results in decreased expression of ARHGAP8 mRNA (PMID 22206623)
- [1,2-Dimethylhydrazine co-treated with Folic Acid] results in increased expression of ARHGEF10L mRNA (PMID 22206623)
- [1,2-Dimethylhydrazine co-treated with Folic Acid] results in increased expression of ARHGEF12 mRNA (PMID 22206623)
- Folic Acid inhibits the reaction [1,2-Dimethylhydrazine results in increased expression of ARHGEF16 mRNA] (PMID 22206623)
- Folic Acid inhibits the reaction [1,2-Dimethylhydrazine results in increased expression of ARHGEF17 mRNA] (PMID 22206623)
- [1,2-Dimethylhydrazine co-treated with Folic Acid] results in decreased expression of ARHGEF19 mRNA (PMID 22206623)
- [1,2-Dimethylhydrazine co-treated with Folic Acid] results in decreased expression of ARHGEF26 mRNA (PMID 22206623)
- [1,2-Dimethylhydrazine co-treated with Folic Acid] results in decreased expression of ARHGEF28 mRNA (PMID 22206623)
- [1,2-Dimethylhydrazine co-treated with Folic Acid] results in increased expression of ARHGEF40 mRNA (PMID 22206623)
- Folic Acid inhibits the reaction [1,2-Dimethylhydrazine results in increased expression of ARHGEF5 mRNA] (PMID 22206623)
- [1,2-Dimethylhydrazine co-treated with Folic Acid] results in decreased expression of ARID1A mRNA (PMID 22206623)
- [1,2-Dimethylhydrazine co-treated with Folic Acid] results in decreased expression of ARL1 mRNA (PMID 22206623)
- [1,2-Dimethylhydrazine co-treated with Folic Acid] results in increased expression of ARL15 mRNA (PMID 22206623)
- [1,2-Dimethylhydrazine co-treated with Folic Acid] results in increased expression of ARL2 mRNA (PMID 22206623)
- Folic Acid inhibits the reaction [1,2-Dimethylhydrazine results in increased expression of ARL2BP mRNA] (PMID 22206623)
- [1,2-Dimethylhydrazine co-treated with Folic Acid] results in decreased expression of ARL4A mRNA (PMID 22206623)
- [1,2-Dimethylhydrazine co-treated with Folic Acid] results in increased expression of ARL4C mRNA (PMID 22206623)
- Folic Acid inhibits the reaction [1,2-Dimethylhydrazine results in decreased expression of ARL4D mRNA] (PMID 22206623)
- Folic Acid inhibits the reaction [1,2-Dimethylhydrazine results in increased expression of ARL5A mRNA] (PMID 22206623)
- [1,2-Dimethylhydrazine co-treated with Folic Acid] results in decreased expression of ARL6IP1 mRNA (PMID 22206623)
- [1,2-Dimethylhydrazine co-treated with Folic Acid] results in decreased expression of ARL6IP5 mRNA (PMID 22206623)
- [1,2-Dimethylhydrazine co-treated with Folic Acid] results in increased expression of ARL6IP6 mRNA (PMID 22206623)
- [1,2-Dimethylhydrazine co-treated with Folic Acid] results in decreased expression of ARL8A mRNA (PMID 22206623)
- [1,2-Dimethylhydrazine co-treated with Folic Acid] results in decreased expression of ARMC1 mRNA (PMID 22206623)
- [1,2-Dimethylhydrazine co-treated with Folic Acid] results in decreased expression of ARMC5 mRNA (PMID 22206623)
- [1,2-Dimethylhydrazine co-treated with Folic Acid] results in decreased expression of ARPC1A mRNA (PMID 22206623)
- Folic Acid inhibits the reaction [1,2-Dimethylhydrazine results in increased expression of ARPC1B mRNA] (PMID 22206623)
- [1,2-Dimethylhydrazine co-treated with Folic Acid] results in increased expression of ARPC2 mRNA (PMID 22206623)
- Folic Acid inhibits the reaction [1,2-Dimethylhydrazine results in increased expression of ARPC3 mRNA] (PMID 22206623)
- Folic Acid inhibits the reaction [1,2-Dimethylhydrazine results in increased expression of ARPC4 mRNA] (PMID 22206623)
- [1,2-Dimethylhydrazine co-treated with Folic Acid] results in decreased expression of ARPC5L mRNA (PMID 22206623)
- Folic Acid inhibits the reaction [1,2-Dimethylhydrazine results in decreased expression of ARRB1 mRNA] (PMID 22206623)
- [1,2-Dimethylhydrazine co-treated with Folic Acid] results in decreased expression of ARRDC3 mRNA (PMID 22206623)
- [1,2-Dimethylhydrazine co-treated with Folic Acid] results in decreased expression of ARSA mRNA (PMID 22206623)
- [1,2-Dimethylhydrazine co-treated with Folic Acid] results in decreased expression of AS3MT mRNA (PMID 22206623)
- [1,2-Dimethylhydrazine co-treated with Folic Acid] results in decreased expression of ASAH1 mRNA (PMID 22206623)
- [1,2-Dimethylhydrazine co-treated with Folic Acid] results in decreased expression of ASAP1 mRNA (PMID 22206623)
- Folic Acid inhibits the reaction [1,2-Dimethylhydrazine results in increased expression of ASCC2 mRNA] (PMID 22206623)
- Folic Acid inhibits the reaction [1,2-Dimethylhydrazine results in decreased expression of ASGR2 mRNA] (PMID 22206623)
- Folic Acid inhibits the reaction [1,2-Dimethylhydrazine results in increased expression of ASL mRNA] (PMID 22206623)
- Folic Acid inhibits the reaction [1,2-Dimethylhydrazine results in increased expression of ASNS mRNA] (PMID 22206623)
- [1,2-Dimethylhydrazine co-treated with Folic Acid] results in decreased expression of ASNSD1 mRNA (PMID 22206623)
- [1,2-Dimethylhydrazine co-treated with Folic Acid] results in decreased expression of ASPH mRNA (PMID 22206623)
- Folic Acid inhibits the reaction [1,2-Dimethylhydrazine results in decreased expression of ASPHD2 mRNA] (PMID 22206623)
- [1,2-Dimethylhydrazine co-treated with Folic Acid] results in increased expression of ASXL1 mRNA (PMID 22206623)
- [1,2-Dimethylhydrazine co-treated with Folic Acid] results in decreased expression of ASXL2 mRNA (PMID 22206623)
- Folic Acid inhibits the reaction [1,2-Dimethylhydrazine results in increased expression of ATAD3A mRNA] (PMID 22206623)
- Folic Acid inhibits the reaction [1,2-Dimethylhydrazine results in increased expression of ATF3 mRNA] (PMID 22206623)
- [1,2-Dimethylhydrazine co-treated with Folic Acid] results in increased expression of ATF5 mRNA (PMID 22206623)
- [1,2-Dimethylhydrazine co-treated with Folic Acid] results in increased expression of ATF7 mRNA (PMID 22206623)
- Folic Acid inhibits the reaction [1,2-Dimethylhydrazine results in increased expression of ATF7IP mRNA] (PMID 22206623)
- [1,2-Dimethylhydrazine co-treated with Folic Acid] results in decreased expression of ATG101 mRNA (PMID 22206623)
- [1,2-Dimethylhydrazine co-treated with Folic Acid] results in decreased expression of ATG12 mRNA (PMID 22206623)
- [1,2-Dimethylhydrazine co-treated with Folic Acid] results in increased expression of ATG14 mRNA (PMID 22206623)
- [1,2-Dimethylhydrazine co-treated with Folic Acid] results in decreased expression of ATG16L1 mRNA (PMID 22206623)
- [1,2-Dimethylhydrazine co-treated with Folic Acid] results in increased expression of ATG3 mRNA (PMID 22206623)
- Folic Acid inhibits the reaction [1,2-Dimethylhydrazine results in decreased expression of ATG4D mRNA] (PMID 22206623)
- [1,2-Dimethylhydrazine co-treated with Folic Acid] results in decreased expression of ATG5 mRNA (PMID 22206623)
- [1,2-Dimethylhydrazine co-treated with Folic Acid] results in decreased expression of ATG7 mRNA (PMID 22206623)
- [1,2-Dimethylhydrazine co-treated with Folic Acid] results in decreased expression of ATIC mRNA (PMID 22206623)
- Folic Acid inhibits the reaction [1,2-Dimethylhydrazine results in decreased expression of ATMIN mRNA] (PMID 22206623)
- [1,2-Dimethylhydrazine co-treated with Folic Acid] results in decreased expression of ATN1 mRNA (PMID 22206623)
- [1,2-Dimethylhydrazine co-treated with Folic Acid] results in increased expression of ATOSB mRNA (PMID 22206623)
- Folic Acid inhibits the reaction [1,2-Dimethylhydrazine results in decreased expression of ATP11A mRNA] (PMID 22206623)
- [1,2-Dimethylhydrazine co-treated with Folic Acid] results in decreased expression of ATP1A1 mRNA (PMID 22206623)
- [1,2-Dimethylhydrazine co-treated with Folic Acid] results in decreased expression of ATP1B1 mRNA (PMID 22206623)
- Folic Acid inhibits the reaction [1,2-Dimethylhydrazine results in increased expression of ATP1B3 mRNA] (PMID 22206623)
- Folic Acid inhibits the reaction [1,2-Dimethylhydrazine results in increased expression of ATP2A2 mRNA] (PMID 22206623)
- [1,2-Dimethylhydrazine co-treated with Folic Acid] results in decreased expression of ATP2C2 mRNA (PMID 22206623)
- [1,2-Dimethylhydrazine co-treated with Folic Acid] results in decreased expression of ATP5F1A mRNA (PMID 22206623)
- [1,2-Dimethylhydrazine co-treated with Folic Acid] results in decreased expression of ATP5F1D mRNA (PMID 22206623)
- [1,2-Dimethylhydrazine co-treated with Folic Acid] results in decreased expression of ATP5F1E mRNA (PMID 22206623)
- [1,2-Dimethylhydrazine co-treated with Folic Acid] results in decreased expression of ATP5IF1 mRNA (PMID 22206623)
- [1,2-Dimethylhydrazine co-treated with Folic Acid] results in decreased expression of ATP5MC3 mRNA (PMID 22206623)
- [1,2-Dimethylhydrazine co-treated with Folic Acid] results in decreased expression of ATP5ME mRNA (PMID 22206623)
- [1,2-Dimethylhydrazine co-treated with Folic Acid] results in decreased expression of ATP5MF mRNA (PMID 22206623)
- [1,2-Dimethylhydrazine co-treated with Folic Acid] results in decreased expression of ATP5MG mRNA (PMID 22206623)
- [1,2-Dimethylhydrazine co-treated with Folic Acid] results in decreased expression of ATP5MJ mRNA (PMID 22206623)
- [1,2-Dimethylhydrazine co-treated with Folic Acid] results in decreased expression of ATP5MK mRNA (PMID 22206623)
- [1,2-Dimethylhydrazine co-treated with Folic Acid] results in decreased expression of ATP5PB mRNA (PMID 22206623)
- [1,2-Dimethylhydrazine co-treated with Folic Acid] results in decreased expression of ATP5PD mRNA (PMID 22206623)
- [1,2-Dimethylhydrazine co-treated with Folic Acid] results in decreased expression of ATP5PF mRNA (PMID 22206623)
- [1,2-Dimethylhydrazine co-treated with Folic Acid] results in decreased expression of ATP5PO mRNA (PMID 22206623)
- Folic Acid inhibits the reaction [1,2-Dimethylhydrazine results in increased expression of ATP6AP1 mRNA] (PMID 22206623)
- [1,2-Dimethylhydrazine co-treated with Folic Acid] results in decreased expression of ATP6AP2 mRNA (PMID 22206623)
- [1,2-Dimethylhydrazine co-treated with Folic Acid] results in increased expression of ATP6V0A1 mRNA (PMID 22206623)
- [1,2-Dimethylhydrazine co-treated with Folic Acid] results in decreased expression of ATP6V0B mRNA (PMID 22206623)
- [1,2-Dimethylhydrazine co-treated with Folic Acid] results in decreased expression of ATP6V0C mRNA (PMID 22206623)
- [1,2-Dimethylhydrazine co-treated with Folic Acid] results in decreased expression of ATP6V0D1 mRNA (PMID 22206623)
- [1,2-Dimethylhydrazine co-treated with Folic Acid] results in decreased expression of ATP6V0E mRNA (PMID 22206623)
- [1,2-Dimethylhydrazine co-treated with Folic Acid] results in increased expression of ATP6V1A mRNA (PMID 22206623)
- Folic Acid inhibits the reaction [1,2-Dimethylhydrazine results in increased expression of ATP6V1C1 mRNA] (PMID 22206623)
- [1,2-Dimethylhydrazine co-treated with Folic Acid] results in decreased expression of ATP6V1D mRNA (PMID 22206623)
- [1,2-Dimethylhydrazine co-treated with Folic Acid] results in decreased expression of ATP6V1G1 mRNA (PMID 22206623)
- Folic Acid inhibits the reaction [1,2-Dimethylhydrazine results in decreased expression of ATP6V1G2 mRNA] (PMID 22206623)
- [1,2-Dimethylhydrazine co-treated with Folic Acid] results in decreased expression of ATP7A mRNA (PMID 22206623)
- Folic Acid inhibits the reaction [1,2-Dimethylhydrazine results in increased expression of ATP9A mRNA] (PMID 22206623)
- [1,2-Dimethylhydrazine co-treated with Folic Acid] results in decreased expression of ATPAF2 mRNA (PMID 22206623)
- [1,2-Dimethylhydrazine co-treated with Folic Acid] results in decreased expression of ATPSCKMT mRNA (PMID 22206623)
- [1,2-Dimethylhydrazine co-treated with Folic Acid] results in decreased expression of ATXN1 mRNA (PMID 22206623)
- [1,2-Dimethylhydrazine co-treated with Folic Acid] results in increased expression of ATXN10 mRNA (PMID 22206623)
- [1,2-Dimethylhydrazine co-treated with Folic Acid] results in decreased expression of ATXN1L mRNA (PMID 22206623)
- [1,2-Dimethylhydrazine co-treated with Folic Acid] results in decreased expression of ATXN2L mRNA (PMID 22206623)
- [1,2-Dimethylhydrazine co-treated with Folic Acid] results in decreased expression of ATXN7L2 mRNA (PMID 22206623)
- [1,2-Dimethylhydrazine co-treated with Folic Acid] results in decreased expression of ATXN7L3B mRNA (PMID 22206623)
- [1,2-Dimethylhydrazine co-treated with Folic Acid] results in decreased expression of AUH mRNA (PMID 22206623)
- Folic Acid inhibits the reaction [1,2-Dimethylhydrazine results in increased expression of AUP1 mRNA] (PMID 22206623)
- [1,2-Dimethylhydrazine co-treated with Folic Acid] results in decreased expression of AURKAIP1 mRNA (PMID 22206623)
- Folic Acid inhibits the reaction [1,2-Dimethylhydrazine results in increased expression of AVEN mRNA] (PMID 22206623)
- [1,2-Dimethylhydrazine co-treated with Folic Acid] results in decreased expression of AVPI1 mRNA (PMID 22206623)
- [1,2-Dimethylhydrazine co-treated with Folic Acid] results in increased expression of AXL mRNA (PMID 22206623)
- [1,2-Dimethylhydrazine co-treated with Folic Acid] results in decreased expression of AZI2 mRNA (PMID 22206623)
- [1,2-Dimethylhydrazine co-treated with Folic Acid] results in decreased expression of AZIN1 mRNA (PMID 22206623)
- [1,2-Dimethylhydrazine co-treated with Folic Acid] results in increased expression of B3GALNT1 mRNA (PMID 22206623)
- [1,2-Dimethylhydrazine co-treated with Folic Acid] results in decreased expression of B3GALNT2 mRNA (PMID 22206623)
- [1,2-Dimethylhydrazine co-treated with Folic Acid] results in increased expression of B4GALNT2 mRNA (PMID 22206623)
- [1,2-Dimethylhydrazine co-treated with Folic Acid] results in decreased expression of B4GALT1 mRNA (PMID 22206623)
- [1,2-Dimethylhydrazine co-treated with Folic Acid] results in decreased expression of B4GALT4 mRNA (PMID 22206623)
- Folic Acid inhibits the reaction [1,2-Dimethylhydrazine results in increased expression of B4GALT6 mRNA] (PMID 22206623)
- [1,2-Dimethylhydrazine co-treated with Folic Acid] results in decreased expression of B4GAT1 mRNA (PMID 22206623)
- [1,2-Dimethylhydrazine co-treated with Folic Acid] results in decreased expression of B9D1 mRNA (PMID 22206623)
- [1,2-Dimethylhydrazine co-treated with Folic Acid] results in increased expression of B9D2 mRNA (PMID 22206623)
- [1,2-Dimethylhydrazine co-treated with Folic Acid] results in decreased expression of BABAM2 mRNA (PMID 22206623)
- [1,2-Dimethylhydrazine co-treated with Folic Acid] results in decreased expression of BACE1 mRNA (PMID 22206623)
- [1,2-Dimethylhydrazine co-treated with Folic Acid] results in decreased expression of BACE2 mRNA (PMID 22206623)
- Folic Acid inhibits the reaction [1,2-Dimethylhydrazine results in decreased expression of BACH1 mRNA] (PMID 22206623)
- [1,2-Dimethylhydrazine co-treated with Folic Acid] results in decreased expression of BAG3 mRNA (PMID 22206623)
- [1,2-Dimethylhydrazine co-treated with Folic Acid] results in decreased expression of BAG5 mRNA (PMID 22206623)
- [1,2-Dimethylhydrazine co-treated with Folic Acid] results in decreased expression of BAIAP2L2 mRNA (PMID 22206623)
- Folic Acid inhibits the reaction [1,2-Dimethylhydrazine results in decreased expression of BAK1 mRNA] (PMID 22206623)
- Folic Acid inhibits the reaction [1,2-Dimethylhydrazine results in increased expression of BANF1 mRNA] (PMID 22206623)
- [1,2-Dimethylhydrazine co-treated with Folic Acid] results in increased expression of BAP1 mRNA (PMID 22206623)
- [1,2-Dimethylhydrazine co-treated with Folic Acid] results in decreased expression of BATF2 mRNA (PMID 22206623)
- Folic Acid inhibits the reaction [1,2-Dimethylhydrazine results in decreased expression of BAZ2B mRNA] (PMID 22206623)
- Folic Acid inhibits the reaction [1,2-Dimethylhydrazine results in decreased expression of BBS4 mRNA] (PMID 22206623)
- [1,2-Dimethylhydrazine co-treated with Folic Acid] results in decreased expression of BCAP29 mRNA (PMID 22206623)
- [1,2-Dimethylhydrazine co-treated with Folic Acid] results in decreased expression of BCAP31 mRNA (PMID 22206623)
- [1,2-Dimethylhydrazine co-treated with Folic Acid] results in decreased expression of BCAR1 mRNA (PMID 22206623)
- [1,2-Dimethylhydrazine co-treated with Folic Acid] results in decreased expression of BCAR3 mRNA (PMID 22206623)
- [1,2-Dimethylhydrazine co-treated with Folic Acid] results in decreased expression of BCCIP mRNA (PMID 22206623)
- [1,2-Dimethylhydrazine co-treated with Folic Acid] results in decreased expression of BCKDHB mRNA (PMID 22206623)
- [1,2-Dimethylhydrazine co-treated with Folic Acid] results in decreased expression of BCKDK mRNA (PMID 22206623)
- [1,2-Dimethylhydrazine co-treated with Folic Acid] results in decreased expression of BCL10 mRNA (PMID 22206623)
- [1,2-Dimethylhydrazine co-treated with Folic Acid] results in increased expression of BCL11A mRNA (PMID 22206623)
- Folic Acid inhibits the reaction [1,2-Dimethylhydrazine results in decreased expression of BCL2L10 mRNA] (PMID 22206623)
- Folic Acid inhibits the reaction [1,2-Dimethylhydrazine results in increased expression of BCL2L12 mRNA] (PMID 22206623)
- [1,2-Dimethylhydrazine co-treated with Folic Acid] results in decreased expression of BCL2L14 mRNA (PMID 22206623)
- [1,2-Dimethylhydrazine co-treated with Folic Acid] results in decreased expression of BCL3 mRNA (PMID 22206623)
- [1,2-Dimethylhydrazine co-treated with Folic Acid] results in decreased expression of BCL7A mRNA (PMID 22206623)
- Folic Acid inhibits the reaction [1,2-Dimethylhydrazine results in increased expression of BCL7C mRNA] (PMID 22206623)
- [1,2-Dimethylhydrazine co-treated with Folic Acid] results in decreased expression of BCLAF1 mRNA (PMID 22206623)
- [1,2-Dimethylhydrazine co-treated with Folic Acid] results in increased expression of BCLAF3 mRNA (PMID 22206623)
- [1,2-Dimethylhydrazine co-treated with Folic Acid] results in increased expression of BCOR mRNA (PMID 22206623)
- [1,2-Dimethylhydrazine co-treated with Folic Acid] results in increased expression of BCR mRNA (PMID 22206623)
- [1,2-Dimethylhydrazine co-treated with Folic Acid] results in increased expression of BCS1L mRNA (PMID 22206623)
- [1,2-Dimethylhydrazine co-treated with Folic Acid] results in decreased expression of BDH1 mRNA (PMID 22206623)
- [1,2-Dimethylhydrazine co-treated with Folic Acid] results in decreased expression of BECN1 mRNA (PMID 22206623)
- [1,2-Dimethylhydrazine co-treated with Folic Acid] results in decreased expression of BET1L mRNA (PMID 22206623)
- [1,2-Dimethylhydrazine co-treated with Folic Acid] results in decreased expression of BEX3 mRNA (PMID 22206623)
- [1,2-Dimethylhydrazine co-treated with Folic Acid] results in decreased expression of BHLHE40 mRNA (PMID 22206623)
- [1,2-Dimethylhydrazine co-treated with Folic Acid] results in decreased expression of BID mRNA (PMID 22206623)
- [1,2-Dimethylhydrazine co-treated with Folic Acid] results in increased expression of BIN1 mRNA (PMID 22206623)
- [1,2-Dimethylhydrazine co-treated with Folic Acid] results in decreased expression of BIN3 mRNA (PMID 22206623)
- [1,2-Dimethylhydrazine co-treated with Folic Acid] results in decreased expression of BIRC5 mRNA (PMID 22206623)
- [1,2-Dimethylhydrazine co-treated with Folic Acid] results in decreased expression of BLNK mRNA (PMID 22206623)
- [1,2-Dimethylhydrazine co-treated with Folic Acid] results in decreased expression of BLOC1S4 mRNA (PMID 22206623)
- [1,2-Dimethylhydrazine co-treated with Folic Acid] results in decreased expression of BLOC1S5 mRNA (PMID 22206623)
- [1,2-Dimethylhydrazine co-treated with Folic Acid] results in increased expression of BLOC1S6 mRNA (PMID 22206623)
- [1,2-Dimethylhydrazine co-treated with Folic Acid] results in decreased expression of BLVRA mRNA (PMID 22206623)
- Folic Acid inhibits the reaction [1,2-Dimethylhydrazine results in increased expression of BMAL1 mRNA] (PMID 22206623)
- [1,2-Dimethylhydrazine co-treated with Folic Acid] results in increased expression of BMI1 mRNA (PMID 22206623)
- [1,2-Dimethylhydrazine co-treated with Folic Acid] results in decreased expression of BMP3 mRNA (PMID 22206623)
- Folic Acid inhibits the reaction [1,2-Dimethylhydrazine results in increased expression of BMP4 mRNA] (PMID 22206623)
- Folic Acid inhibits the reaction [1,2-Dimethylhydrazine results in decreased expression of BMPR1A mRNA] (PMID 22206623)
- [1,2-Dimethylhydrazine co-treated with Folic Acid] results in decreased expression of BOD1 mRNA (PMID 22206623)
- [1,2-Dimethylhydrazine co-treated with Folic Acid] results in decreased expression of BOLA3 mRNA (PMID 22206623)
- [1,2-Dimethylhydrazine co-treated with Folic Acid] results in decreased expression of BOP1 mRNA (PMID 22206623)
- [1,2-Dimethylhydrazine co-treated with Folic Acid] results in decreased expression of BORCS6 mRNA (PMID 22206623)
- Folic Acid inhibits the reaction [1,2-Dimethylhydrazine results in increased expression of BPGM mRNA] (PMID 22206623)
- [1,2-Dimethylhydrazine co-treated with Folic Acid] results in decreased expression of BPHL mRNA (PMID 22206623)
- [1,2-Dimethylhydrazine co-treated with Folic Acid] results in decreased expression of BPNT2 mRNA (PMID 22206623)
- Folic Acid inhibits the reaction [1,2-Dimethylhydrazine results in decreased expression of BPTF mRNA] (PMID 22206623)
- Folic Acid inhibits the reaction [1,2-Dimethylhydrazine results in decreased expression of BRCC3 mRNA] (PMID 22206623)
- [1,2-Dimethylhydrazine co-treated with Folic Acid] results in decreased expression of BRI3 mRNA (PMID 22206623)
- [1,2-Dimethylhydrazine co-treated with Folic Acid] results in decreased expression of BRIX1 mRNA (PMID 22206623)
- [1,2-Dimethylhydrazine co-treated with Folic Acid] results in decreased expression of BRK1 mRNA (PMID 22206623)
- [1,2-Dimethylhydrazine co-treated with Folic Acid] results in increased expression of BRMS1L mRNA (PMID 22206623)
- [1,2-Dimethylhydrazine co-treated with Folic Acid] results in increased expression of BRPF3 mRNA (PMID 22206623)
- [1,2-Dimethylhydrazine co-treated with Folic Acid] results in decreased expression of BRWD1 mRNA (PMID 22206623)
- Folic Acid inhibits the reaction [1,2-Dimethylhydrazine results in increased expression of BSG mRNA] (PMID 22206623)
- [1,2-Dimethylhydrazine co-treated with Folic Acid] results in increased expression of BSN mRNA (PMID 22206623)
- [1,2-Dimethylhydrazine co-treated with Folic Acid] results in decreased expression of BSPRY mRNA (PMID 22206623)
- Folic Acid inhibits the reaction [1,2-Dimethylhydrazine results in increased expression of BST2 mRNA] (PMID 22206623)
- [1,2-Dimethylhydrazine co-treated with Folic Acid] results in decreased expression of BTBD1 mRNA (PMID 22206623)
- [1,2-Dimethylhydrazine co-treated with Folic Acid] results in increased expression of BTBD10 mRNA (PMID 22206623)
- [1,2-Dimethylhydrazine co-treated with Folic Acid] results in decreased expression of BTBD2 mRNA (PMID 22206623)
- [1,2-Dimethylhydrazine co-treated with Folic Acid] results in decreased expression of BTBD6 mRNA (PMID 22206623)
- [1,2-Dimethylhydrazine co-treated with Folic Acid] results in decreased expression of BTBD9 mRNA (PMID 22206623)
- [1,2-Dimethylhydrazine co-treated with Folic Acid] results in decreased expression of BTD mRNA (PMID 22206623)
- [1,2-Dimethylhydrazine co-treated with Folic Acid] results in decreased expression of BTF3 mRNA (PMID 22206623)
- [1,2-Dimethylhydrazine co-treated with Folic Acid] results in decreased expression of BTF3L4 mRNA (PMID 22206623)
- [1,2-Dimethylhydrazine co-treated with Folic Acid] results in decreased expression of BTG1 mRNA (PMID 22206623)
- [1,2-Dimethylhydrazine co-treated with Folic Acid] results in decreased expression of BTG3 mRNA (PMID 22206623)
- [1,2-Dimethylhydrazine co-treated with Folic Acid] results in increased expression of BTN1A1 mRNA (PMID 22206623)
- [1,2-Dimethylhydrazine co-treated with Folic Acid] results in increased expression of BUD31 mRNA (PMID 22206623)
- [1,2-Dimethylhydrazine co-treated with Folic Acid] results in decreased expression of BZW1 mRNA (PMID 22206623)
- Folic Acid inhibits the reaction [1,2-Dimethylhydrazine results in increased expression of BZW2 mRNA] (PMID 22206623)
- [1,2-Dimethylhydrazine co-treated with Folic Acid] results in decreased expression of C1GALT1C1 mRNA (PMID 22206623)
- Folic Acid inhibits the reaction [1,2-Dimethylhydrazine results in increased expression of C1QB mRNA] (PMID 22206623)
- [1,2-Dimethylhydrazine co-treated with Folic Acid] results in decreased expression of C1QBP mRNA (PMID 22206623)
- [1,2-Dimethylhydrazine co-treated with Folic Acid] results in decreased expression of C1QTNF12 mRNA (PMID 22206623)
- [1,2-Dimethylhydrazine co-treated with Folic Acid] results in decreased expression of C1RA mRNA (PMID 22206623)
- [1,2-Dimethylhydrazine co-treated with Folic Acid] results in increased expression of C1S1 mRNA (PMID 22206623)
- [1,2-Dimethylhydrazine co-treated with Folic Acid] results in decreased expression of C2CD2L mRNA (PMID 22206623)
- Folic Acid inhibits the reaction [1,2-Dimethylhydrazine results in decreased expression of C3 mRNA] (PMID 22206623)
- [1,2-Dimethylhydrazine co-treated with Folic Acid] results in increased expression of C4B mRNA (PMID 22206623)
- Folic Acid inhibits the reaction [1,2-Dimethylhydrazine results in decreased expression of C8G mRNA] (PMID 22206623)
- [1,2-Dimethylhydrazine co-treated with Folic Acid] results in increased expression of C9ORF72 mRNA (PMID 22206623)
- [1,2-Dimethylhydrazine co-treated with Folic Acid] results in decreased expression of CABLES1 mRNA (PMID 22206623)
- [1,2-Dimethylhydrazine co-treated with Folic Acid] results in increased expression of CABLES2 mRNA (PMID 22206623)
- [1,2-Dimethylhydrazine co-treated with Folic Acid] results in decreased expression of CACFD1 mRNA (PMID 22206623)
- [1,2-Dimethylhydrazine co-treated with Folic Acid] results in decreased expression of CACHD1 mRNA (PMID 22206623)
- [1,2-Dimethylhydrazine co-treated with Folic Acid] results in decreased expression of CACNB3 mRNA (PMID 22206623)
